MNXR95729: Alcohol dehydrogenase (butanol) NADP depnedent

Reaction: butanal + H(+) + NADPH = butan-1-ol + NADP(+)
Mass and charge balanced.
EC numbers: 1.1.1; 1.1.1.-; 1.1.1.1 (alcohol dehydrogenase); 1.1.1.188 (prostaglandin-F synthase); 1.1.1.2 (alcohol dehydrogenase (NADP(+))); 1.1.1.21 (aldose reductase)

The same reaction in each source database:
- BiGG ALCD4y (Alcohol dehydrogenase (butanol) NADP depnedent): Butanal C4H8O + H+ + Nicotinamide adenine dinucleotide phosphate - reduced = Nicotinamide adenine dinucleotide phosphate + Butanol
- BiGG BTS_nadph (Butanol synthase (NADPH)): Nicotinamide adenine dinucleotide phosphate + 1-Butanol = Butanal C4H8O + H+ + Nicotinamide adenine dinucleotide phosphate - reduced
- KEGG R03545: Butanal + NADPH + H+ <=> 1-Butanol + NADP+
- MetaCyc ENZRXN-201-RXN: butan-1-ol + NADP+ <=> H+ + 1-butanal + NADPH
- Rhea 64708: butan-1-ol + NADP(+) = butanal + NADPH + H(+)
- SABIO-RK 3329: H+ + NADPH + Butanal = NADP+ + 1-Butanol
- ModelSEED rxn02528 (R03545): NADPH + H+ + Butanal = NADP + n-Butanol
- ModelSEED rxn19673 (ENZRXN-201-RXN.d): NADPH + H+ + Butanal = NADP + n-Butanol
